Reaction: (6S)-5,6,7,8-tetrahydrofolate (MNXM1103936) + NADP(+) (MNXM5) = H(+) (MNXM1) + 7,8-dihydrofolate (MNXM281) + NADPH (MNXM738702)
Mass and charge balanced.

The same reaction in each source database:
- BiGG: Nicotinamide adenine dinucleotide phosphate + 5,6,7,8-Tetrahydrofolate = 7,8-Dihydrofolate + H+ + Nicotinamide adenine dinucleotide phosphate - reduced
- KEGG: Tetrahydrofolate + NADP+ <=> Dihydrofolate + NADPH + H+
- MetaCyc: 5,6,7,8-tetrahydrofolate + NADP+ <= 7,8-dihydrofolate monoglutamate + NADPH + H+
- Rhea: (6S)-5,6,7,8-tetrahydrofolate + NADP(+) = 7,8-dihydrofolate + NADPH + H(+)
- SABIO-RK: NADP+ + 5,6,7,8-Tetrahydrofolate = H+ + NADPH + Dihydrofolate
- ModelSEED: NADP + Tetrahydrofolate = NADPH + H+ + Dihydrofolate
- VMH: h + Nicotinamide adenine dinucleotide phosphate - reduced + 7,8-Dihydrofolate => Nicotinamide adenine dinucleotide phosphate + 5,6,7,8-Tetrahydrofolate

Names: Dihydrofolate reductase; Dihydrofolate reductase mitochondrial; 5,6,7,8-tetrahydrofolate:NADP+ oxidoreductase; 7,8-dihydrofolate reductase; NADPH-dihydrofolate reductase; R00939; Tetrahydrofolate dehydrogenase; dihydrofolate reductase; dihydrofolate reductase (irreversible); dihydrofolate reductase:thymidylate synthase; dihydrofolatereductase-irreversible; dihydrofolic acid reductase; dihydrofolic reductase; dihydropholate reductase; folic acid reductase; folic reductase; pteridine reductase:dihydrofolate reductase; tetrahydrofolate dehydrogenase; thymidylate synthetase-dihydrofolate reductase; DIHYDROFOLATEREDUCT-RXN.d; DIHYDROFOLATEREDUCT-RXN.m; methylenetetrahydrofolate dehydrogenase (NADP(+))
EC numbers: 1.5.1.3 (dihydrofolate reductase); 1.5.1.5 (methylenetetrahydrofolate dehydrogenase (NADP(+)))
Source identifiers: BiGG DHFR, BiGG DHFRim, KEGG R00939, MetaCyc RXN-19329, Rhea 15009, SABIO-RK 100, ModelSEED rxn00686, ModelSEED rxn27793, ModelSEED rxn30104, VMH DHFR, VMH r0226
MetaNetX MNXR190914
